BioModels BIOMD0000000537: Dwivedi2014 - Crohns IL6 Disease model - Anti-IL6R Antibody (part 2 of 2)

Organism: Homo sapiens
Publication: PMID 24402116
Annotated as: Reactome REACT_27307.1, DOID:8778, GO:0004915, GO:0007259

Dwivedi2014 - Crohns IL6 Disease model - Anti-IL6R Antibody
This model is comprised of four models:
[BIOMD0000000534] Healthy Volunteer model
[BIOMD0000000535] Crohn's Disease - IL-6 Antibody
[BIOMD0000000536] Crohn's Disease - sgp130FC
[BIOMD0000000537] Crohn's Disease - IL-6Ra Antibody
Possible avenues for Interleukin-6 (IL-6) inhibition in treating Crohn's disease are compared here. Each model refers to separate ligands. The system simulates differential activity of the ligands on the signalling of IL-6. This affects Signal Transducer and Activator of Transcription 3 (STAT3) activity on the production of biomarker C-Reactive Protein (CRP) expression.
Figures referring to this Crohn's Disease model are 3a, 4d, 4e, 4f and 5b.
This model is described in the article:
A multiscale model of interleukin-6-mediated immune regulation in Crohn's disease and its application in drug discovery and development.
Dwivedi G, Fitz L, Hegen M, Martin SW, Harrold J, Heatherington A, Li C.
CPT Pharmacometrics Syst Pharmacol 2014; 3: e89
Abstract:
In this study, we have developed a multiscale systems model of interleukin (IL)-6-mediated immune regulation in Crohn's disease, by integrating intracellular signaling with organ-level dynamics of pharmacological markers underlying the disease. This model was linked to a general pharmacokinetic model for therapeutic monoclonal antibodies and used to comparatively study various biotherapeutic strategies targeting IL-6-mediated signaling in Crohn's disease. Our work illustrates techniques to develop mechanistic models of disease biology to study drug-system interaction. Despite a sparse training data set, predictions of the model were qualitatively validated by clinical biomarker data from a pilot trial with tocilizumab. Model-based analysis suggests that strategies targeting IL-6, IL-6R?, or the IL-6/sIL-6R? complex are less effective at suppressing pharmacological markers of Crohn's than dual targeting the IL-6/sIL-6R? complex in addition to IL-6 or IL-6R?. The potential value of multiscale system pharmacology modeling in drug discovery and development is also discussed.CPT: Pharmacometrics & Systems Pharmacology (2014) 3, e89; doi:10.1038/psp.2013.64; advance online publication 8 January 2014.

66. mw9629d028_fcc0_4886_9e4d_36eecdb0381d: Ab [gut] => (nothing)
   modifier: Ab [gut]
   rate = mwe9501423_9fb4_494b_b5b6_288f3fcb17b5 * Function_for_mw9629d028_fcc0_4886_9e4d_36eecdb0381d(mwbd1d5bc3_d4b9_4aec_9b86_6f776da20a30, mwe9501423_9fb4_494b_b5b6_288f3fcb17b5, mwf7796221_1fea_4274_a93e_c00adbf5778c)
67. mw6b46c550_674f_4857_b947_d31221cd8dd3: Ab [liver] + R [liver] <=> Ab_R [liver]
   modifiers: R [liver], Ab [liver], Ab_R [liver]
   rate = mw88ca8d9a_f5cf_41bf_9d9d_fc48f6e1a19e * Function_for_mw6b46c550_674f_4857_b947_d31221cd8dd3(mw10315fa3_6f13_4618_bda8_a8694bd3c374, mw1c4bc9c3_52ad_4ef7_bf7f_97b0e2101ead, mw3667a5e1_02c9_44a0_acb4_b0431faa822d, mw772cbf20_3fc1_4800_ae59_77884f1ae333, mw88ca8d9a_f5cf_41bf_9d9d_fc48f6e1a19e, mwa09d6284_843e_404e_abbb_052fbb535197)
68. mw920e142e_b2c4_42b2_88f4_9f68cc50142e: Ab_R [liver] => (nothing)
   modifier: Ab_R [liver]
   rate = mw88ca8d9a_f5cf_41bf_9d9d_fc48f6e1a19e * Function_for_mw920e142e_b2c4_42b2_88f4_9f68cc50142e(mw772cbf20_3fc1_4800_ae59_77884f1ae333, mw88ca8d9a_f5cf_41bf_9d9d_fc48f6e1a19e, mwbd1d5bc3_d4b9_4aec_9b86_6f776da20a30)
69. mw1b09ae22_e4c7_4830_b566_f263cf4e3f9c: Ab_sR_IL6 [serum] <=> Ab_sR_IL6 [gut]
   modifiers: Ab_sR_IL6 [serum], Ab_sR_IL6 [gut]
   rate = mwc67e1333_079a_4bea_9b4f_0a1b15ddd7bb * mw9947742a_0e4b_4636_9a4b_b6eef2a8f6ac - mwce10678d_8197_408c_ad47_1daec8104cd8 * mwedc1bc00_adf7_4144_a1c2_7dc1a9565dc2
70. mwf9c93372_1c4e_4988_b8a7_7b9981192b30: Ab_sR_IL6 [serum] <=> Ab_sR_IL6 [liver]
   modifiers: Ab_sR_IL6 [serum], Ab_sR_IL6 [liver]
   rate = mwc67e1333_079a_4bea_9b4f_0a1b15ddd7bb * mw9947742a_0e4b_4636_9a4b_b6eef2a8f6ac - mwce10678d_8197_408c_ad47_1daec8104cd8 * mw2ba2b802_9f07_4f4d_94c6_24c8de1a95cf
71. mw5e1e306a_63ed_43a8_b79f_b403516e7963: Ab_sR_IL6 [serum] => (nothing)
   modifier: Ab_sR_IL6 [serum]
   rate = mw53ffe9e6_beef_45c4_90a5_a79197ed506e * Function_for_mw5e1e306a_63ed_43a8_b79f_b403516e7963(mw53ffe9e6_beef_45c4_90a5_a79197ed506e, mw9947742a_0e4b_4636_9a4b_b6eef2a8f6ac, mwbd1d5bc3_d4b9_4aec_9b86_6f776da20a30)
72. mwfeae4233_1272_453f_a97f_70982c445b43: Ab_sR_IL6 [liver] => (nothing)
   modifier: Ab_sR_IL6 [liver]
   rate = mw88ca8d9a_f5cf_41bf_9d9d_fc48f6e1a19e * Function_for_mwfeae4233_1272_453f_a97f_70982c445b43(mw2ba2b802_9f07_4f4d_94c6_24c8de1a95cf, mw88ca8d9a_f5cf_41bf_9d9d_fc48f6e1a19e, mwbd1d5bc3_d4b9_4aec_9b86_6f776da20a30)
73. mwe84cc3ad_af35_43a8_aa6a_9f68a6d68185: Ab_sR_IL6 [gut] => (nothing)
   modifier: Ab_sR_IL6 [gut]
   rate = mwe9501423_9fb4_494b_b5b6_288f3fcb17b5 * Function_for_mwe84cc3ad_af35_43a8_aa6a_9f68a6d68185(mwbd1d5bc3_d4b9_4aec_9b86_6f776da20a30, mwe9501423_9fb4_494b_b5b6_288f3fcb17b5, mwedc1bc00_adf7_4144_a1c2_7dc1a9565dc2)

Rules and equations
- CRP_Suppression___ = (mw114aa90f_5f5b_4fe8_9406_361c8489b6a1 - Metabolite_40) / ((-Metabolite_40) / 100)
- CRP____of_baseline = mw114aa90f_5f5b_4fe8_9406_361c8489b6a1 / Metabolite_40 * 100
- mwd5313618_89eb_4c8c_bc82_66f10f966349 = mw92d854a7_8aaf_458e_b5e2_20a63ce9b654 * mw39c2e431_fdc3_4964_be29_6ca856620b1b / (mw08950572_81b0_4570_b2e4_b9c3462c1425 + mw39c2e431_fdc3_4964_be29_6ca856620b1b)
- mw0083d743_836f_4238_a17f_4602193d5bc0 = mw92d854a7_8aaf_458e_b5e2_20a63ce9b654 * mw48867e93_f170_44e8_ac7a_185b23e1bf3b / (mw08950572_81b0_4570_b2e4_b9c3462c1425 + mw48867e93_f170_44e8_ac7a_185b23e1bf3b)

Functions
- Function_for_reaction_12(kRint, mw88ca8d9a_f5cf_41bf_9d9d_fc48f6e1a19e, mwd2d9d93a_3bd1_4f17_bac1_baba9ef2d55a) = kRint * mwd2d9d93a_3bd1_4f17_bac1_baba9ef2d55a / mw88ca8d9a_f5cf_41bf_9d9d_fc48f6e1a19e
- Function_for_mwd77df15b_fed7_41a8_a3d6_b0f6c590c5f6(kgp130Off, kgp130On, mw147d30ec_478e_4090_b496_128a131d29eb, mw4638f126_8cb8_4021_ab41_6ae195743ba0, mw88ca8d9a_f5cf_41bf_9d9d_fc48f6e1a19e, mwab41493c_6349_45f1_a226_3030cfed0e06) = (kgp130On * mw4638f126_8cb8_4021_ab41_6ae195743ba0 * mw147d30ec_478e_4090_b496_128a131d29eb - kgp130Off * mwab41493c_6349_45f1_a226_3030cfed0e06) / mw88ca8d9a_f5cf_41bf_9d9d_fc48f6e1a19e
- Function_for_reaction_7(kRLOff, kRLOn, mw0adf3eb4_a196_4c48_b10d_4e9e9faaf9e1, mw10315fa3_6f13_4618_bda8_a8694bd3c374, mw7d86cc23_a1af_44c3_bdb9_71e9b1bb2a83, mw88ca8d9a_f5cf_41bf_9d9d_fc48f6e1a19e) = (kRLOn * mw10315fa3_6f13_4618_bda8_a8694bd3c374 * mw0adf3eb4_a196_4c48_b10d_4e9e9faaf9e1 - kRLOff * mw7d86cc23_a1af_44c3_bdb9_71e9b1bb2a83) / mw88ca8d9a_f5cf_41bf_9d9d_fc48f6e1a19e
- Function_for_mw9629d028_fcc0_4886_9e4d_36eecdb0381d(mwbd1d5bc3_d4b9_4aec_9b86_6f776da20a30, mwe9501423_9fb4_494b_b5b6_288f3fcb17b5, mwf7796221_1fea_4274_a93e_c00adbf5778c) = mwbd1d5bc3_d4b9_4aec_9b86_6f776da20a30 * mwf7796221_1fea_4274_a93e_c00adbf5778c / mwe9501423_9fb4_494b_b5b6_288f3fcb17b5
- Function_for_reaction_2(kgp130Off, kgp130On, mw03db56ac_8dc6_4931_ae82_fef706d2ee3d, mw53ffe9e6_beef_45c4_90a5_a79197ed506e, mw810ff751_fa4e_4143_bd50_169b3e325e1e, mwbbbce920_e8dd_4320_9386_fc94bfb2fc99) = (kgp130On * mw03db56ac_8dc6_4931_ae82_fef706d2ee3d * mwbbbce920_e8dd_4320_9386_fc94bfb2fc99 - kgp130Off * mw810ff751_fa4e_4143_bd50_169b3e325e1e) / mw53ffe9e6_beef_45c4_90a5_a79197ed506e
- Function_for_mwe84cc3ad_af35_43a8_aa6a_9f68a6d68185(mwbd1d5bc3_d4b9_4aec_9b86_6f776da20a30, mwe9501423_9fb4_494b_b5b6_288f3fcb17b5, mwedc1bc00_adf7_4144_a1c2_7dc1a9565dc2) = mwbd1d5bc3_d4b9_4aec_9b86_6f776da20a30 * mwedc1bc00_adf7_4144_a1c2_7dc1a9565dc2 / mwe9501423_9fb4_494b_b5b6_288f3fcb17b5
- Function_for_mwfeae4233_1272_453f_a97f_70982c445b43(mw2ba2b802_9f07_4f4d_94c6_24c8de1a95cf, mw88ca8d9a_f5cf_41bf_9d9d_fc48f6e1a19e, mwbd1d5bc3_d4b9_4aec_9b86_6f776da20a30) = mwbd1d5bc3_d4b9_4aec_9b86_6f776da20a30 * mw2ba2b802_9f07_4f4d_94c6_24c8de1a95cf / mw88ca8d9a_f5cf_41bf_9d9d_fc48f6e1a19e
- Function_for_mw5e1e306a_63ed_43a8_b79f_b403516e7963(mw53ffe9e6_beef_45c4_90a5_a79197ed506e, mw9947742a_0e4b_4636_9a4b_b6eef2a8f6ac, mwbd1d5bc3_d4b9_4aec_9b86_6f776da20a30) = mwbd1d5bc3_d4b9_4aec_9b86_6f776da20a30 * mw9947742a_0e4b_4636_9a4b_b6eef2a8f6ac / mw53ffe9e6_beef_45c4_90a5_a79197ed506e
- Function_for_mw4a00a3a4_778f_4952_8100_2dc3cc2b7046(kRdeg, mw80848184_e2dd_47ce_86d7_7a21479342bd, mw88ca8d9a_f5cf_41bf_9d9d_fc48f6e1a19e) = kRdeg * mw80848184_e2dd_47ce_86d7_7a21479342bd / mw88ca8d9a_f5cf_41bf_9d9d_fc48f6e1a19e
- Function_for_reaction_15(kRdeg, mw10315fa3_6f13_4618_bda8_a8694bd3c374, mw88ca8d9a_f5cf_41bf_9d9d_fc48f6e1a19e) = kRdeg * mw10315fa3_6f13_4618_bda8_a8694bd3c374 / mw88ca8d9a_f5cf_41bf_9d9d_fc48f6e1a19e
- Function_for_reaction_41(kgp130Off, kgp130On, mw7becb5fe_8da8_4285_a821_0d77ad811b62, mw824bc3d4_1ac3_4912_9b51_8f14ff1c96b9, mw8c9107e6_f51d_442d_b2dc_2bfdbb8482ca, mwe9501423_9fb4_494b_b5b6_288f3fcb17b5) = (kgp130On * mw7becb5fe_8da8_4285_a821_0d77ad811b62 * mw8c9107e6_f51d_442d_b2dc_2bfdbb8482ca - kgp130Off * mw824bc3d4_1ac3_4912_9b51_8f14ff1c96b9) / mwe9501423_9fb4_494b_b5b6_288f3fcb17b5
- Function_for_mw6f470e13_f0e4_4294_83d8_59dd5670d10c(kRdeg, mw8c9107e6_f51d_442d_b2dc_2bfdbb8482ca, mwe9501423_9fb4_494b_b5b6_288f3fcb17b5) = kRdeg * mw8c9107e6_f51d_442d_b2dc_2bfdbb8482ca / mwe9501423_9fb4_494b_b5b6_288f3fcb17b5
- Function_for_reaction_45(mw6cce2109_0e32_4dd9_98ec_41173e8ef07d, mwe9501423_9fb4_494b_b5b6_288f3fcb17b5, mwf44f7f27_5bb1_4c7f_8964_560fa5e1743a) = mwf44f7f27_5bb1_4c7f_8964_560fa5e1743a * mw6cce2109_0e32_4dd9_98ec_41173e8ef07d / mwe9501423_9fb4_494b_b5b6_288f3fcb17b5
- Function_for_reaction_1(kRLOff, kRLOn, mw03db56ac_8dc6_4931_ae82_fef706d2ee3d, mw30ae63db_6cd3_4b6f_93ad_3350cd360bcc, mw53ffe9e6_beef_45c4_90a5_a79197ed506e, mwf626e95e_543f_41e4_aad4_c6bf60ab345b) = (kRLOn * mw30ae63db_6cd3_4b6f_93ad_3350cd360bcc * mwf626e95e_543f_41e4_aad4_c6bf60ab345b - kRLOff * mw03db56ac_8dc6_4931_ae82_fef706d2ee3d) / mw53ffe9e6_beef_45c4_90a5_a79197ed506e
- Function_for_mwa812f08f_1035_42bd_82d2_72d691308f88(kRLOff, kRLOn, mw0adf3eb4_a196_4c48_b10d_4e9e9faaf9e1, mw2e464cf3_a09c_4b7c_9f3c_06720016a48e, mw4638f126_8cb8_4021_ab41_6ae195743ba0, mw88ca8d9a_f5cf_41bf_9d9d_fc48f6e1a19e) = (kRLOn * mw2e464cf3_a09c_4b7c_9f3c_06720016a48e * mw0adf3eb4_a196_4c48_b10d_4e9e9faaf9e1 - kRLOff * mw4638f126_8cb8_4021_ab41_6ae195743ba0) / mw88ca8d9a_f5cf_41bf_9d9d_fc48f6e1a19e
- Function_for_mw8fb6c0a7_b05d_4c2a_8866_77eb81f063d1(mw1c4bc9c3_52ad_4ef7_bf7f_97b0e2101ead, mw2e464cf3_a09c_4b7c_9f3c_06720016a48e, mw3667a5e1_02c9_44a0_acb4_b0431faa822d, mw88ca8d9a_f5cf_41bf_9d9d_fc48f6e1a19e, mwa09d6284_843e_404e_abbb_052fbb535197, mwf405687b_7401_44ec_a0d6_4a2b35c13e8a) = (mwa09d6284_843e_404e_abbb_052fbb535197 * mw3667a5e1_02c9_44a0_acb4_b0431faa822d * mw2e464cf3_a09c_4b7c_9f3c_06720016a48e - mw1c4bc9c3_52ad_4ef7_bf7f_97b0e2101ead * mwf405687b_7401_44ec_a0d6_4a2b35c13e8a) / mw88ca8d9a_f5cf_41bf_9d9d_fc48f6e1a19e
- Function_for_mwab0012ac_e5f2_4904_9893_820fd210402e(mw862f1480_c60c_4863_a565_b2c1c77e238e, mw88ca8d9a_f5cf_41bf_9d9d_fc48f6e1a19e, mwd5313618_89eb_4c8c_bc82_66f10f966349) = mw862f1480_c60c_4863_a565_b2c1c77e238e * mwd5313618_89eb_4c8c_bc82_66f10f966349 / mw88ca8d9a_f5cf_41bf_9d9d_fc48f6e1a19e
- Function_for_mw30abb016_4300_4f40_a1b3_f865d0a45707(mw1da111f2_a036_4392_8512_015005bdcbb7, mw53ffe9e6_beef_45c4_90a5_a79197ed506e, mwbd1d5bc3_d4b9_4aec_9b86_6f776da20a30) = mwbd1d5bc3_d4b9_4aec_9b86_6f776da20a30 * mw1da111f2_a036_4392_8512_015005bdcbb7 / mw53ffe9e6_beef_45c4_90a5_a79197ed506e
- Function_for_mw2ae288ab_7d03_4a84_a024_c711ad2b77e6(mw3667a5e1_02c9_44a0_acb4_b0431faa822d, mw88ca8d9a_f5cf_41bf_9d9d_fc48f6e1a19e, mwbd1d5bc3_d4b9_4aec_9b86_6f776da20a30) = mwbd1d5bc3_d4b9_4aec_9b86_6f776da20a30 * mw3667a5e1_02c9_44a0_acb4_b0431faa822d / mw88ca8d9a_f5cf_41bf_9d9d_fc48f6e1a19e
- Function_for_mw391f3b8e_5649_4851_b2e2_782cb3e015b6(kRsynth, mw88ca8d9a_f5cf_41bf_9d9d_fc48f6e1a19e) = kRsynth / mw88ca8d9a_f5cf_41bf_9d9d_fc48f6e1a19e
- Function_for_reaction_13(mw0eb6c959_d408_45a0_a450_928b8c5876bb, mw88ca8d9a_f5cf_41bf_9d9d_fc48f6e1a19e, mwf44f7f27_5bb1_4c7f_8964_560fa5e1743a) = mwf44f7f27_5bb1_4c7f_8964_560fa5e1743a * mw0eb6c959_d408_45a0_a450_928b8c5876bb / mw88ca8d9a_f5cf_41bf_9d9d_fc48f6e1a19e
- Function_for_reaction_6(kgp130Off, kgp130On, mw4638f126_8cb8_4021_ab41_6ae195743ba0, mw80848184_e2dd_47ce_86d7_7a21479342bd, mw88ca8d9a_f5cf_41bf_9d9d_fc48f6e1a19e, mwd2d9d93a_3bd1_4f17_bac1_baba9ef2d55a) = (kgp130On * mw4638f126_8cb8_4021_ab41_6ae195743ba0 * mw80848184_e2dd_47ce_86d7_7a21479342bd - kgp130Off * mwd2d9d93a_3bd1_4f17_bac1_baba9ef2d55a) / mw88ca8d9a_f5cf_41bf_9d9d_fc48f6e1a19e
- Function_for_mw432fde6e_59ab_47f0_9fb1_086433a602e3(mw53ffe9e6_beef_45c4_90a5_a79197ed506e, mwc4c58db7_5535_4590_aaa5_bbc8ed53cdab) = mwc4c58db7_5535_4590_aaa5_bbc8ed53cdab / mw53ffe9e6_beef_45c4_90a5_a79197ed506e
- Function_for_mw6b46c550_674f_4857_b947_d31221cd8dd3(mw10315fa3_6f13_4618_bda8_a8694bd3c374, mw1c4bc9c3_52ad_4ef7_bf7f_97b0e2101ead, mw3667a5e1_02c9_44a0_acb4_b0431faa822d, mw772cbf20_3fc1_4800_ae59_77884f1ae333, mw88ca8d9a_f5cf_41bf_9d9d_fc48f6e1a19e, mwa09d6284_843e_404e_abbb_052fbb535197) = (mwa09d6284_843e_404e_abbb_052fbb535197 * mw3667a5e1_02c9_44a0_acb4_b0431faa822d * mw10315fa3_6f13_4618_bda8_a8694bd3c374 - mw1c4bc9c3_52ad_4ef7_bf7f_97b0e2101ead * mw772cbf20_3fc1_4800_ae59_77884f1ae333) / mw88ca8d9a_f5cf_41bf_9d9d_fc48f6e1a19e
- Function_for_mw41c27823_d7ee_4554_9eac_3d5beec8e854(mw30ae63db_6cd3_4b6f_93ad_3350cd360bcc, mw53ffe9e6_beef_45c4_90a5_a79197ed506e, mw88a75379_f9a1_4acc_baeb_94c32bb736a5) = mw88a75379_f9a1_4acc_baeb_94c32bb736a5 * mw30ae63db_6cd3_4b6f_93ad_3350cd360bcc / mw53ffe9e6_beef_45c4_90a5_a79197ed506e
- Function_for_reaction_3(kIL6Synth, mw53ffe9e6_beef_45c4_90a5_a79197ed506e) = kIL6Synth / mw53ffe9e6_beef_45c4_90a5_a79197ed506e
- Function_for_reaction_5(kCRPDecay, mw114aa90f_5f5b_4fe8_9406_361c8489b6a1, mw53ffe9e6_beef_45c4_90a5_a79197ed506e) = kCRPDecay * mw114aa90f_5f5b_4fe8_9406_361c8489b6a1 / mw53ffe9e6_beef_45c4_90a5_a79197ed506e
- Function_for_mwba7f4605_8571_439b_b3ab_eb0b43808db8(mw53ffe9e6_beef_45c4_90a5_a79197ed506e, mwbd1d5bc3_d4b9_4aec_9b86_6f776da20a30, mwf345ed7a_0622_403c_b816_c8749a2c9ded) = mwbd1d5bc3_d4b9_4aec_9b86_6f776da20a30 * mwf345ed7a_0622_403c_b816_c8749a2c9ded / mw53ffe9e6_beef_45c4_90a5_a79197ed506e
- Function_for_mw4c099d5c_200f_474e_8ec1_59e9223a8afd(kRLOff, kRLOn, mw2c9b0499_3325_4394_8af3_bbf653a944a0, mw7becb5fe_8da8_4285_a821_0d77ad811b62, mwd31f52cc_04e7_40e0_885f_c7b2d9e62215, mwe9501423_9fb4_494b_b5b6_288f3fcb17b5) = (kRLOn * mwd31f52cc_04e7_40e0_885f_c7b2d9e62215 * mw2c9b0499_3325_4394_8af3_bbf653a944a0 - kRLOff * mw7becb5fe_8da8_4285_a821_0d77ad811b62) / mwe9501423_9fb4_494b_b5b6_288f3fcb17b5
- Function_for_reaction_14(kRsynth, mw88ca8d9a_f5cf_41bf_9d9d_fc48f6e1a19e) = kRsynth / mw88ca8d9a_f5cf_41bf_9d9d_fc48f6e1a19e
- Function_for_mw3e76b10b_5420_4828_8c70_b91b767132d0(mw88ca8d9a_f5cf_41bf_9d9d_fc48f6e1a19e, mwbd1d5bc3_d4b9_4aec_9b86_6f776da20a30, mwf405687b_7401_44ec_a0d6_4a2b35c13e8a) = mwbd1d5bc3_d4b9_4aec_9b86_6f776da20a30 * mwf405687b_7401_44ec_a0d6_4a2b35c13e8a / mw88ca8d9a_f5cf_41bf_9d9d_fc48f6e1a19e
- Function_for_reaction_4(kIL6Decay, mw53ffe9e6_beef_45c4_90a5_a79197ed506e, mwf626e95e_543f_41e4_aad4_c6bf60ab345b) = kIL6Decay * mwf626e95e_543f_41e4_aad4_c6bf60ab345b / mw53ffe9e6_beef_45c4_90a5_a79197ed506e
- Function_for_mwb1879013_5fcd_490c_8b01_eaf84df15b9a(mw1c4bc9c3_52ad_4ef7_bf7f_97b0e2101ead, mw1da111f2_a036_4392_8512_015005bdcbb7, mw30ae63db_6cd3_4b6f_93ad_3350cd360bcc, mw53ffe9e6_beef_45c4_90a5_a79197ed506e, mwa09d6284_843e_404e_abbb_052fbb535197, mwf345ed7a_0622_403c_b816_c8749a2c9ded) = (mwa09d6284_843e_404e_abbb_052fbb535197 * mwf345ed7a_0622_403c_b816_c8749a2c9ded * mw30ae63db_6cd3_4b6f_93ad_3350cd360bcc - mw1c4bc9c3_52ad_4ef7_bf7f_97b0e2101ead * mw1da111f2_a036_4392_8512_015005bdcbb7) / mw53ffe9e6_beef_45c4_90a5_a79197ed506e
- Function_for_mw71d90b81_8211_4039_8807_12a7fe03206c(mw114aa90f_5f5b_4fe8_9406_361c8489b6a1, mw53ffe9e6_beef_45c4_90a5_a79197ed506e, mw5832a2dc_ee18_44df_aa59_ccb21cb74df2) = mw5832a2dc_ee18_44df_aa59_ccb21cb74df2 * mw114aa90f_5f5b_4fe8_9406_361c8489b6a1 / mw53ffe9e6_beef_45c4_90a5_a79197ed506e
- Function_for_reaction_44(kRint, mw824bc3d4_1ac3_4912_9b51_8f14ff1c96b9, mwe9501423_9fb4_494b_b5b6_288f3fcb17b5) = kRint * mw824bc3d4_1ac3_4912_9b51_8f14ff1c96b9 / mwe9501423_9fb4_494b_b5b6_288f3fcb17b5
- Function_for_reaction_11(kRint, mw7d86cc23_a1af_44c3_bdb9_71e9b1bb2a83, mw88ca8d9a_f5cf_41bf_9d9d_fc48f6e1a19e) = kRint * mw7d86cc23_a1af_44c3_bdb9_71e9b1bb2a83 / mw88ca8d9a_f5cf_41bf_9d9d_fc48f6e1a19e
- Function_for_mw64df7c9e_35da_4c7f_be56_c5dabfb060b6(mw1667a8e0_9d20_4e59_ba51_596148aba787, mw6cce2109_0e32_4dd9_98ec_41173e8ef07d, mwe9501423_9fb4_494b_b5b6_288f3fcb17b5, mwfcf06900_5f2f_4bb3_bb1f_12023612b8a8) = mw1667a8e0_9d20_4e59_ba51_596148aba787 * mw6cce2109_0e32_4dd9_98ec_41173e8ef07d / (mwfcf06900_5f2f_4bb3_bb1f_12023612b8a8 + mw6cce2109_0e32_4dd9_98ec_41173e8ef07d) / mwe9501423_9fb4_494b_b5b6_288f3fcb17b5
- Function_for_reaction_10(mw39c2e431_fdc3_4964_be29_6ca856620b1b, mw88ca8d9a_f5cf_41bf_9d9d_fc48f6e1a19e, mwd36b0261_2480_4cab_9222_2cf8fb0e65dc, mwfd291862_195f_4979_94b5_b4e5ae1b7d52) = mwd36b0261_2480_4cab_9222_2cf8fb0e65dc * mw39c2e431_fdc3_4964_be29_6ca856620b1b / (mwfd291862_195f_4979_94b5_b4e5ae1b7d52 + mw39c2e431_fdc3_4964_be29_6ca856620b1b) / mw88ca8d9a_f5cf_41bf_9d9d_fc48f6e1a19e
- Function_for_mwa3cb4a9b_d628_4807_8847_bdcd9b40c7f1(mw1c4bc9c3_52ad_4ef7_bf7f_97b0e2101ead, mw5d764bb8_5693_4ac8_9557_f65992cc5eb0, mwa09d6284_843e_404e_abbb_052fbb535197, mwd31f52cc_04e7_40e0_885f_c7b2d9e62215, mwe9501423_9fb4_494b_b5b6_288f3fcb17b5, mwf7796221_1fea_4274_a93e_c00adbf5778c) = (mwa09d6284_843e_404e_abbb_052fbb535197 * mwf7796221_1fea_4274_a93e_c00adbf5778c * mwd31f52cc_04e7_40e0_885f_c7b2d9e62215 - mw1c4bc9c3_52ad_4ef7_bf7f_97b0e2101ead * mw5d764bb8_5693_4ac8_9557_f65992cc5eb0) / mwe9501423_9fb4_494b_b5b6_288f3fcb17b5
- Function_for_reaction_9(mw0eb6c959_d408_45a0_a450_928b8c5876bb, mw42054cd7_17af_46da_970c_7f99151906ad, mw88ca8d9a_f5cf_41bf_9d9d_fc48f6e1a19e, mw9442cd0e_4d7c_4ba6_a695_f84919bdf569, mwe8fc1900_f07d_468b_b5c8_15400a583c3d) = mw9442cd0e_4d7c_4ba6_a695_f84919bdf569 * mw0eb6c959_d408_45a0_a450_928b8c5876bb * mw42054cd7_17af_46da_970c_7f99151906ad / (mwe8fc1900_f07d_468b_b5c8_15400a583c3d + mw42054cd7_17af_46da_970c_7f99151906ad) / mw88ca8d9a_f5cf_41bf_9d9d_fc48f6e1a19e
- Function_for_mwb6a99eb5_ea4c_4733_98dd_1daf5ec6b0db(mw53ffe9e6_beef_45c4_90a5_a79197ed506e, mwbbbce920_e8dd_4320_9386_fc94bfb2fc99, mwbcb5a310_9b67_405e_89ec_43d25e8cc93d) = mwbcb5a310_9b67_405e_89ec_43d25e8cc93d * mwbbbce920_e8dd_4320_9386_fc94bfb2fc99 / mw53ffe9e6_beef_45c4_90a5_a79197ed506e
- Function_for_mw920e142e_b2c4_42b2_88f4_9f68cc50142e(mw772cbf20_3fc1_4800_ae59_77884f1ae333, mw88ca8d9a_f5cf_41bf_9d9d_fc48f6e1a19e, mwbd1d5bc3_d4b9_4aec_9b86_6f776da20a30) = mwbd1d5bc3_d4b9_4aec_9b86_6f776da20a30 * mw772cbf20_3fc1_4800_ae59_77884f1ae333 / mw88ca8d9a_f5cf_41bf_9d9d_fc48f6e1a19e
- Function_for_reaction_8(kgp130Off, kgp130On, mw7d86cc23_a1af_44c3_bdb9_71e9b1bb2a83, mw80848184_e2dd_47ce_86d7_7a21479342bd, mw88ca8d9a_f5cf_41bf_9d9d_fc48f6e1a19e, mwd2d9d93a_3bd1_4f17_bac1_baba9ef2d55a) = (kgp130On * mw7d86cc23_a1af_44c3_bdb9_71e9b1bb2a83 * mw80848184_e2dd_47ce_86d7_7a21479342bd - kgp130Off * mwd2d9d93a_3bd1_4f17_bac1_baba9ef2d55a) / mw88ca8d9a_f5cf_41bf_9d9d_fc48f6e1a19e
- Function_for_mw50c6744c_e883_4612_8663_e38750cbad1b(mw1f41474c_c399_4a60_a53a_9926dd092e8d, mw53ffe9e6_beef_45c4_90a5_a79197ed506e) = mw1f41474c_c399_4a60_a53a_9926dd092e8d / mw53ffe9e6_beef_45c4_90a5_a79197ed506e
- Function_for_mw8be158f1_ea81_45bf_80d4_6e31cd83fe6c(kgp130Off, kgp130On, mw6335d5d7_c7b0_4bc0_b883_f7ee4915c2c3, mw7becb5fe_8da8_4285_a821_0d77ad811b62, mwd65b5b39_dc1b_4e77_a999_67277a880e5e, mwe9501423_9fb4_494b_b5b6_288f3fcb17b5) = (kgp130On * mwd65b5b39_dc1b_4e77_a999_67277a880e5e * mw7becb5fe_8da8_4285_a821_0d77ad811b62 - kgp130Off * mw6335d5d7_c7b0_4bc0_b883_f7ee4915c2c3) / mwe9501423_9fb4_494b_b5b6_288f3fcb17b5
- Function_for_mw1ce0c484_681f_4d85_8ffe_392d0c100cfa(mwa8d72918_f6c2_4d81_bf3b_fc2b464d5e69, mwe9501423_9fb4_494b_b5b6_288f3fcb17b5) = mwa8d72918_f6c2_4d81_bf3b_fc2b464d5e69 / mwe9501423_9fb4_494b_b5b6_288f3fcb17b5
- Function_for_mw6db30657_4e56_4c3a_8575_9c67393dde4f(kRsynth, mwe9501423_9fb4_494b_b5b6_288f3fcb17b5) = kRsynth / mwe9501423_9fb4_494b_b5b6_288f3fcb17b5
- Function_for_mw8b4e96ed_0bcc_4ad6_b560_366e173a6e6b(mw5d764bb8_5693_4ac8_9557_f65992cc5eb0, mwbd1d5bc3_d4b9_4aec_9b86_6f776da20a30, mwe9501423_9fb4_494b_b5b6_288f3fcb17b5) = mwbd1d5bc3_d4b9_4aec_9b86_6f776da20a30 * mw5d764bb8_5693_4ac8_9557_f65992cc5eb0 / mwe9501423_9fb4_494b_b5b6_288f3fcb17b5
- Function_for_reaction_43(mw48867e93_f170_44e8_ac7a_185b23e1bf3b, mwd36b0261_2480_4cab_9222_2cf8fb0e65dc, mwe9501423_9fb4_494b_b5b6_288f3fcb17b5, mwfd291862_195f_4979_94b5_b4e5ae1b7d52) = mwd36b0261_2480_4cab_9222_2cf8fb0e65dc * mw48867e93_f170_44e8_ac7a_185b23e1bf3b / (mwfd291862_195f_4979_94b5_b4e5ae1b7d52 + mw48867e93_f170_44e8_ac7a_185b23e1bf3b) / mwe9501423_9fb4_494b_b5b6_288f3fcb17b5
- Function_for_reaction_42(mw2b255f94_8018_4b99_bde8_918eeac45446, mw6cce2109_0e32_4dd9_98ec_41173e8ef07d, mw9442cd0e_4d7c_4ba6_a695_f84919bdf569, mwe8fc1900_f07d_468b_b5c8_15400a583c3d, mwe9501423_9fb4_494b_b5b6_288f3fcb17b5) = mw9442cd0e_4d7c_4ba6_a695_f84919bdf569 * mw6cce2109_0e32_4dd9_98ec_41173e8ef07d * mw2b255f94_8018_4b99_bde8_918eeac45446 / (mwe8fc1900_f07d_468b_b5c8_15400a583c3d + mw2b255f94_8018_4b99_bde8_918eeac45446) / mwe9501423_9fb4_494b_b5b6_288f3fcb17b5
- Function_for_reaction_46(kRAct, mw824bc3d4_1ac3_4912_9b51_8f14ff1c96b9, mwe9501423_9fb4_494b_b5b6_288f3fcb17b5) = kRAct * mw824bc3d4_1ac3_4912_9b51_8f14ff1c96b9 / mwe9501423_9fb4_494b_b5b6_288f3fcb17b5
- Function_for_mwf913ea0b_785a_4701_ac91_b18ab5dd5a89(mw06241335_b5f2_47ed_bdcc_ef77b68a2b98, mw2c9b0499_3325_4394_8af3_bbf653a944a0, mwe9501423_9fb4_494b_b5b6_288f3fcb17b5) = mw06241335_b5f2_47ed_bdcc_ef77b68a2b98 * mw2c9b0499_3325_4394_8af3_bbf653a944a0 / mwe9501423_9fb4_494b_b5b6_288f3fcb17b5
- Function_for_mwb675e13a_26c0_4b18_a8c3_0f5a62090ba4(mw0eb6c959_d408_45a0_a450_928b8c5876bb, mw1667a8e0_9d20_4e59_ba51_596148aba787, mw88ca8d9a_f5cf_41bf_9d9d_fc48f6e1a19e, mwfcf06900_5f2f_4bb3_bb1f_12023612b8a8) = mw1667a8e0_9d20_4e59_ba51_596148aba787 * mw0eb6c959_d408_45a0_a450_928b8c5876bb / (mwfcf06900_5f2f_4bb3_bb1f_12023612b8a8 + mw0eb6c959_d408_45a0_a450_928b8c5876bb) / mw88ca8d9a_f5cf_41bf_9d9d_fc48f6e1a19e
- Function_for_mwff2ebcf1_dcf1_47b9_9cac_7306fc6f7f76(mw53ffe9e6_beef_45c4_90a5_a79197ed506e, mw65c85954_5ca0_4df2_9e22_ff2aa3fbe3f1) = mw65c85954_5ca0_4df2_9e22_ff2aa3fbe3f1 / mw53ffe9e6_beef_45c4_90a5_a79197ed506e
- Function_for_reaction_16(kRAct, mw88ca8d9a_f5cf_41bf_9d9d_fc48f6e1a19e, mwd2d9d93a_3bd1_4f17_bac1_baba9ef2d55a) = kRAct * mwd2d9d93a_3bd1_4f17_bac1_baba9ef2d55a / mw88ca8d9a_f5cf_41bf_9d9d_fc48f6e1a19e

Parameters
kRLOn = 0.384; kRLOff = 1.92; kgp130On = 20.52; kgp130Off = 1.026; kRAct = 155; kRint = 1.96; kRsynth = 0.0685; kRdeg (kRintBasal) = 0.1561; kIL6Synth (ksynthIL6) = 0.0063; kIL6Decay (kdegIL6) = 34.82; kCRPDecay (kdegCRP) = 0.36; mwfd291862_195f_4979_94b5_b4e5ae1b7d52 (KmSTATDephos) = 5.34
mwd36b0261_2480_4cab_9222_2cf8fb0e65dc (VmSTATDephos) = 0.62; mw1667a8e0_9d20_4e59_ba51_596148aba787 (VmRDephos) = 0.525; mwfcf06900_5f2f_4bb3_bb1f_12023612b8a8 (KmRDephos) = 155.3; mw9442cd0e_4d7c_4ba6_a695_f84919bdf569 (kcatSTATPhos) = 145; mwe8fc1900_f07d_468b_b5c8_15400a583c3d (KmSTATPhos) = 219; mw08950572_81b0_4570_b2e4_b9c3462c1425 (KmProtSynth) = 10; mw92d854a7_8aaf_458e_b5e2_20a63ce9b654 (VmProtSynth) = 330; mw862f1480_c60c_4863_a565_b2c1c77e238e (kCRPSecretion) = 0.5; mw65c85954_5ca0_4df2_9e22_ff2aa3fbe3f1 (ksynthCRP) = 0.42; mwc4c58db7_5535_4590_aaa5_bbc8ed53cdab (ksynthsR) = 0.1; mw88a75379_f9a1_4acc_baeb_94c32bb736a5 (kdegsR) = 0.3; mw1f41474c_c399_4a60_a53a_9926dd092e8d (ksynthsgp130) = 3.9
mwbcb5a310_9b67_405e_89ec_43d25e8cc93d (kdegsgp130) = 1; mwa8d72918_f6c2_4d81_bf3b_fc2b464d5e69 (ksynthIL6Gut) = 0.036; mw06241335_b5f2_47ed_bdcc_ef77b68a2b98 (kdegIL6Gut) = 1; mwce10678d_8197_408c_ad47_1daec8104cd8 (kdistTissueToSerum) = 0.8473; mwc67e1333_079a_4bea_9b4f_0a1b15ddd7bb (kdistSerumToTissue) = 1.2125; mw5832a2dc_ee18_44df_aa59_ccb21cb74df2 (kRShedding) = 0.0054; mwf44f7f27_5bb1_4c7f_8964_560fa5e1743a (kintActiveR) = 0.01; mwa09d6284_843e_404e_abbb_052fbb535197 (kIL6RBind) = 1000; mw1c4bc9c3_52ad_4ef7_bf7f_97b0e2101ead (kIL6RUnbind) = 2.5; mwdc9e2eb7_c8f4_4026_a8d0_eff8ce1f1aea (infusionTime) = 1; mw640ca705_e089_4c64_a5f4_9562317e8c76 (kAbSerumToLiver) = 0.0208333; mw43ccad8c_cabf_4eaf_90d5_e06ae43be2cb (kAbLiverToSerum) = 0.0208333
mw9f83bdd3_3aa1_47ff_abd6_54e5ce60704a (kAbSerumToGut) = 0.0104167; mwa071fdbe_d498_4620_a7a4_940aa31c8161 (kAbGutToSerum) = 0.0208333; mw2c605ff5_50f5_45f2_a70c_53fcd866d14c (VSerum) = 2.88; mwc691d0d1_8c1b_4ce4_85c6_1315c42e97b1 (VLiver) = 2.88; mwa8283449_0e21_41a1_baac_ebf697b3555a (VGut) = 1.44; mw6729db10_c577_4319_b355_2e3f11c0f942 (VPeriph) = 0.576; mw434adaf5_cef0_4a33_9ad2_a4e49e1fd825 (QSerumLiver) = 0.06; mw6a5e10a9_d442_4dde_8ec3_6a26c9807374 (QSerumGut) = 0.03; mw1366c3b5_e79b_44a7_93cc_ee09d383eabf (QSerumPeriph) = 0.001; mwf67caf9d_2f4b_4986_abf2_e6090bbb72ce (kAbSerumToPeriph) = 0.000347222; mw4aea26f6_8860_414c_97f5_40d325196f2e (kAbPeriphToSerum) = 0.00173611; mwbd1d5bc3_d4b9_4aec_9b86_6f776da20a30 (kdegAb) = 0.0018
Dose = 300; parameter_1 (DoseQ2W) = 0; Metabolite_40 (Initial for CRP) = 221.064; ModelValue_99 (Initial for DoseQ2W) = 0; ModelValue_98 (Initial for Dose) = 300

Initial assignments
- mw640ca705_e089_4c64_a5f4_9562317e8c76 = mw434adaf5_cef0_4a33_9ad2_a4e49e1fd825 / mw2c605ff5_50f5_45f2_a70c_53fcd866d14c
- mw43ccad8c_cabf_4eaf_90d5_e06ae43be2cb = mw434adaf5_cef0_4a33_9ad2_a4e49e1fd825 / mwc691d0d1_8c1b_4ce4_85c6_1315c42e97b1
- mw9f83bdd3_3aa1_47ff_abd6_54e5ce60704a = mw6a5e10a9_d442_4dde_8ec3_6a26c9807374 / mw2c605ff5_50f5_45f2_a70c_53fcd866d14c
- mwa071fdbe_d498_4620_a7a4_940aa31c8161 = mw6a5e10a9_d442_4dde_8ec3_6a26c9807374 / mwa8283449_0e21_41a1_baac_ebf697b3555a
- mwf67caf9d_2f4b_4986_abf2_e6090bbb72ce = mw1366c3b5_e79b_44a7_93cc_ee09d383eabf / mw2c605ff5_50f5_45f2_a70c_53fcd866d14c
- mw4aea26f6_8860_414c_97f5_40d325196f2e = mw1366c3b5_e79b_44a7_93cc_ee09d383eabf / mw6729db10_c577_4319_b355_2e3f11c0f942
- Metabolite_40 = mw114aa90f_5f5b_4fe8_9406_361c8489b6a1
- ModelValue_99 = parameter_1
- ModelValue_98 = Dose

Events
- Week0: when time >= 0.1, set mwf345ed7a_0622_403c_b816_c8749a2c9ded = mwf345ed7a_0622_403c_b816_c8749a2c9ded + (ModelValue_99 + ModelValue_98) * 2.346
- Week4: when time >= 672, set mwf345ed7a_0622_403c_b816_c8749a2c9ded = mwf345ed7a_0622_403c_b816_c8749a2c9ded + (ModelValue_99 + ModelValue_98) * 2.346
- Week8: when time >= 1344, set mwf345ed7a_0622_403c_b816_c8749a2c9ded = mwf345ed7a_0622_403c_b816_c8749a2c9ded + (ModelValue_99 + ModelValue_98) * 2.346
- Week2: when time >= 336, set mwf345ed7a_0622_403c_b816_c8749a2c9ded = mwf345ed7a_0622_403c_b816_c8749a2c9ded + ModelValue_99 * 2.346
- Week6: when time >= 1008, set mwf345ed7a_0622_403c_b816_c8749a2c9ded = mwf345ed7a_0622_403c_b816_c8749a2c9ded + ModelValue_99 * 2.346
- Week10: when time >= 1680, set mwf345ed7a_0622_403c_b816_c8749a2c9ded = mwf345ed7a_0622_403c_b816_c8749a2c9ded + ModelValue_99 * 2.346